Compound: N,6-O-Disulfo-D-glucosamine
KEGG compound C03789
Also called: N2,6-Disulfo-D-glucosamine

[Properties]
  Formula: C6H13NO11S2
  Exact mass: 338.9930
  Mol weight: 339.30

[Reactions]
  N,6-O-Disulfo-D-glucosamine + H2O <=> N-Sulfo-D-glucosamine + Sulfate (R03216, EC 3.1.6.11)
  3-D-Glucuronosyl-N2,6-disulfo-beta-D-glucosamine + H2O <=> N,6-O-Disulfo-D-glucosamine + D-Glucuronate (R04512, EC 3.2.1.56)
  G10530 + H2O <=> N,6-O-Disulfo-D-glucosamine + D-Glucuronate (R06143, EC 3.2.1.56)

[Cross-references]
  PubChem: 6538
  ChEBI: 17316
  PDB-CCD: 5KV[PDBj] SGN[PDBj] YJM[PDBj]
  NIKKAJI: J2.748.269D
